2-hydroxycanthaxanthin (cpd31860) in ModelSEED biochemistry

formula C40H52O3, charge 0, mass 580.849; SMILES CC1=C(/C=C/C(C)=C/C=C/C(C)=C/C=C/C=C(C)/C=C/C=C(C)/C=C/C2=C(C)C(=O)C[C@H](O)C2(C)C)C(C)(C)CCC1=O; InChIKey PTEUYSBQIGCBQB-RWADNKMLSA-N

MetaCyc CPD-17660

Formed in:
- NADH + O2 + H+ + Canthaxanthin => H2O + NAD + 2-hydroxycanthaxanthin (rxn48555)
Consumed in:
- NADH + O2 + H+ + 2-hydroxycanthaxanthin => H2O + NAD + 2,2'-dihydroxycanthaxanthin (rxn42043)